Fip1l1 (MGI:MGI:1914149)
Organism: Mus musculus
Type: Gene Ontology causal activity model

Annotated activities:
- Fip1l1 has enzyme regulator activity; causally upstream of or within regulation of mRNA 3'-end processing; input Papola [curator inference, direct assay: PMID 19224921]
- Fip1l1 has protein binding; input Papola [physical interaction: PMID 19224921]
- Fip1l1 has protein binding; input Ahcyl1 [physical interaction: PMID 19224921]
Other statements:
- Fip1l1 (located in nucleus) [direct assay: PMID 19224921]
- Fip1l1 (part of mRNA cleavage and polyadenylation specificity factor complex) [direct assay: PMID 19224921]